An enzyme

Name of this enzyme: Transferred to 1.1.5.4
EC 1.1.99.16
Class: Oxidoreductases > Acting on the CH-OH group of donors > With unknown physiological acceptors

[Comment]
Transferred entry: malate dehydrogenase (acceptor). As the acceptor is now known, the enzyme has been transferred to EC 1.1.5.4, malate dehydrogenase (quinone).

[History]
EC 1.1.99.16 created 1978, deleted 2009
